MNXR200057: reaction in the MetaNetX namespace

Reaction: 2 H(+) + NADPH + 13,14-dihydro-15-oxo-prostaglandin E1 = 13,14-Dihydro PGE1 + NADP(+)
Mass and charge balanced.

The same reaction in each source database:
- MetaCyc RXN-23457: 13,14-dihydro-prostaglandin E1 + NADP+ <= 15-dehydro-13,14-dihydro-prostaglandin E1 + NADPH + H+
